O-glucosyl-ergosterol (cpd23018) in ModelSEED biochemistry

formula C34H54O6, charge 0, mass 558.0; SMILES CC(C)[C@@H](C)/C=C/[C@@H](C)[C@H]1CC[C@H]2C3=CC=C4C[C@@H](O[C@@H]5O[C@H](CO)[C@@H](O)[C@H](O)[C@H]5O)CC[C@]4(C)[C@H]3CC[C@]12C; InChIKey MKZPNGBJJJZJMI-GBLVNJONSA-N

Synonyms: (3beta,22E)-ergosta-5,7,22-trien-3-yl beta-D-glucopyranoside; ergosterol 3-O-beta-D-glucoside; ergosteryl 3-beta-D-glucoside

MetaCyc CPD-11602; ChEBI 52973

Formed in:
- UDP-glucose + Ergosterol <=> UDP + H+ + O-glucosyl-ergosterol (rxn48272)
Consumed in:
- H2O + O-glucosyl-ergosterol => D-Glucose + Ergosterol (rxn45826)